Cytoplasmic tRNA synthetases
Organism: Saccharomyces cerevisiae. WikiPathways WP219.
Classified as: aminoacyl-tRNA biosynthetic pathway

List of cytoplasmic tRNA synthetases in *Saccharomyces cerevisiae*.


Also drawn, without a connecting line: AlaRS (ALA1); ArgRS (YDR341C); AsnRS (DED81); AspRS (DPS1); CysRS (CRS1); GluRS (GUS1); GlnRS (GLN4); GlyRS (GRS2); ProRS (AIM10); IleRS (ILS1); LeuRS (CDC60); LysRS (KRS1); MetRS (MES1); PheRS alpha (FRS2); PheRS beta (FRS1); SerRS (SES1); ThrRS (THS1); TrpRS (WRS1); TyrRS (TYS1)

Genes and proteins (19): KRS1, SES1, WRS1, CDC60, FRS1, GUS1, GRS2, ALA1, DED81, FRS2, TYS1, DPS1, THS1, YDR341C, CRS1, AIM10, ILS1, MES1, GLN4